Caption: The cancer-associated pyruvate kinase isozyme (PKM2) offers a modern case study for teaching metabolic regulation by isozyme switching, allostery and covalent modification. PKM2 turns off in response to tyrosine kinase signaling, oxidative stress and low serine concentrations, thereby promoting flux through the oxidative pentose phosphate and serine biosynthetic pathways (bold arrows). These fluxes, in turn, drive tumor growth. Solid lines indicate metabolic fluxes (for simplicity, stoichiometry and some cofactors and reactions are not shown). Dashed lines indicate regulation. The mechanism by which pyruvate kinase inhibition increases pentose phosphate pathway flux remains unknown. Challenging students with unanswered questions can motivate them to engage in metabolism research. G6P, glucose 6-phosphate; F6P, fructose 6-phosphate; FBP, fructose 1,6-bisphosphate; GAP, glyceraldehyde 3-phosphate; 3PG, 3-phosphoglycerate; PEP, phosphoenolpyruvate; ribose-P, ribose 5-phosphate.
Paper: Teaching the design principles of metabolism. Joshua D Rabinowitz, et al. Nat Chem Biol. ;8(6):497-501. PMC4084555, F3
Pathway figure: The cancer-associated pyruvate kinase isozyme (PKM2) offers a modern case study for teaching metabolic regulation by isozyme switching, allostery and covalent modification
